MNXR164997: reaction in the MetaNetX namespace

Reaction: NH4(+) (MNXM729302) + pyruvoyl group (MNXM80054) = a (2-aminoprop-2-enoyl)-[protein] (MNXM743738) + H2O (WATER)
Not balanced or not checked.
Compounds:
- NH4(+) (MNXM729302; chebi:28938), H4N, charge 1, SMILES [H][N+]([H])([H])[H]
- pyruvoyl group (MNXM80054; chebi:45360), C3H3O2*, charge 0, SMILES [*]C(=O)C(C)=O
- a (2-aminoprop-2-enoyl)-[protein] (MNXM743738; metacycM:2-Aminoprop-2-Enoyl-Protein), C3H5NO*, charge 1, SMILES [*]C(=O)C(=C)[NH3+]
- H2O (WATER; mnx:WATER), H2O, charge 0, SMILES [H]O[H]

The same reaction in each source database:
- MetaCyc RXN-20655: a (2-aminoprop-2-enoyl)-[protein] + H2O => a pyruvoyl-[protein] + ammonium
